Gabra2 (MGI:MGI:95614)
Organism: Mus musculus
Type: Gene Ontology causal activity model

Other statements:
- Gabra2 (located in axon) [PMID 9682826]
- Gabra2 (located in dendrite) [PMID 24554721]
- Gabra2 (located in inhibitory synapse) [PMID 24554721]
- Gabra2 (located in neuronal cell body) [PMID 24554721]
- Gabra2 (located in postsynapse) [PMID 24554721]